# Caspase-6 complex
Organism: Mus musculus
Complex Portal accession: CPX-3944
Also called: Active MCH2; Caspase-6 tetramer; Casp6 tetramer; Active Caspase-6; Active Casp6
Assembly: Heterotetramer

A cysteine protease complex that specifically cleaves substrates with an aspartic acid residue at position P1 and has a preferred cleavage sequence of Val-Glu-His-Asp-|-. Caspase-6 is an initiator enzyme involved in the activation cascade of caspases responsible for apoptosis execution. Caspase-6 is capable of autoactivation and/or may be activated via proteolytic cleavage by Caspase-3 (CPX-3803) or Caspase-8 (CPX-3663). Once activated it cleaves pro-Caspase-2 (P29594) and pro-Caspase-8 (O89110) allowing their oligomerization into active Caspase-2 (CPX-3901) and Caspase-8. Caspase-6 induces mitochondrial permeabilisation, which leads to cytochrome c (P62897) release and activation of the Apotosome (CPX-3824).

Properties: Heterotetramer that consists of two anti-parallel arranged heterodimers, each one formed by a 18 kDa (p18) and a 11 kDa (p11) subunit. Caspase-6 zymogen is proteolytically cleaved into active subunits. Activation is achieved by dimerisation of each of the proteolytically cleaved protomers.

Gene Ontology: cysteine-type endopeptidase activity (GO:0004197); caspase complex (GO:0008303); positive regulation of apoptotic process (GO:0043065); regulation of mitochondrial outer membrane permeabilization involved in apoptotic signaling pathway (GO:1901028); nucleolus (GO:0005730)

Components:
Casp6 processed chain (Caspase-6, UniProt O08738-PRO_0000004613), 2 copies
Casp6 processed chain (Caspase-6, UniProt O08738-PRO_0000004615), 2 copies

EC: 3.4.22.59
Evidence: biological system reconstruction evidence based on orthology evidence used in manual assertion (ECO:0005544)